Organism: Homo sapiens
Source: CORUM
Purification: two hybrid; coimmunoprecipitation
Reference: PMID 10748110

Subunits (1):
- AIRE (autoimmune regulator): Autoimmune regulator; 2 copies

Complex: AIRE homodimer
Functions: positive regulation of DNA-templated transcription
Disease: Autoimmune polyendocrinopathy candidiasis ectodermal dystrophy is caused by mutations in the autoimmune regulator (AIRE) gene.
